A lipid-related gene of Rattus norvegicus (LIPID MAPS Proteome Database).

EC Number: 2.8.2.2
Biophysicochemical Properties: Kinetic parameters: KM=8.9 uM for pregnenolone (isoform 2) ; KM=17.9 uM for dehydroepiandrosterone (DHEA) (isoform A) ; KM=1.7 uM for cholesterol (isoform 1) ;
Catalytic Activity: 3'-phosphoadenylyl sulfate + an alcohol = adenosine 3',5'-bisphosphate + an alkyl sulfate
Function: Sulfotransferase that utilizes 3'-phospho-5'-adenylyl sulfate (PAPS) as sulfonate donor to catalyze the sulfate conjugation of many hormones, neurotransmitters, drugs and xenobiotic compounds. Sulfonation increases the water solubility of most compounds, and therefore their renal excretion, but it can also result in bioactivation to form active metabolites. Sulfates hydroxysteroids such as dehydroepiandrosterone. Isoform 1 is required for production of cholesterol sulfate essential for normal skin development whereas isoform 2 produces pregnenolone sulfate, an essential neurosteroid during development of the central nervous system (By similarity)
Similarity: Belongs to the sulfotransferase 1 family
Subcellular Location: Cytoplasm . Microsome .
Tissue Specificity: Isoform 1 is expressed in skin and testis. Higher level of isoform 2 expressed in skin and intestine, moderate level in the kidney, low level in liver, stomach and placenta
KEGG pathways: Steroid hormone biosynthesis
Reactome pathways: Biological oxidations; Cytosolic sulfonation of small molecules; Metabolism; Phase II conjugation
GO function: alcohol sulfotransferase activity (IEA); steroid sulfotransferase activity (IEA)
GO process: steroid metabolic process (IEA); sulfate assimilation (IEA)
GO component: endoplasmic reticulum (IEA)
Domains: P-loop containing nucleoside triphosphate hydrolase; Sulfotransferase domain

Together, these records describe Sult2b1, sulfotransferase family, cytosolic, 2B, member 1 (Rattus norvegicus).